Transport systems of one family in the Transporter Classification Database (Putative transport proteins).

Substrates: molecule

Substrates: molecule

Substrates: molecule

Substrates: molecule

Substrates: molecule

The entry described above is The Putative Spirochaete Outer Membrane Omp-like Porin (Sp-Omp) Family (TC 9.B.184).